Pathway figure: Integrated metabolic network for amino acid biosynthesis of S
Paper: ArtSymbioCyc, a metabolic network database collection dedicated to arthropod symbioses: a case study, the tripartite cooperation in Sipha maydis. Patrice Baa-Puyoulet, et al. mSystems. 2025 Apr;10(4). PMC12013274, F3
Automatic matches of the figure's words to Homo sapiens gene names (unchecked): ABL2, RERE, DAP, IAPP, DNPEP, ELK3

Caption: The integrated metabolic network for amino acid biosynthesis of S. maydis holobiont. Final products (amino acids) are framed by a circle, and the unframed compounds represent the precursors. Amino acids and precursors are colored according to the compartment where they can be biosynthesized (S. maydis, B. aphidicola, or S. symbiotica cells). Some are hence bicolored or tricolored. Linear arrows represent a biosynthetic pathway, and thick empty arrows represent transport reactions. Question marks correspond to the hypotheses raised by the genomic inference we carried out for the present work. 3-M-2-OB: 3-methyl-2-oxobutanoate; 3-M-2-OP: 3-methyl-2-oxopentanoate; 3 P-G: 3-P-D-glycerate; 4-M-2-OP: 4-methyl-2-oxopentanoate; CBMP: carbamoyl phosphate; CHO: chorismate; DAP: L,L-diaminopimelate; ERP: D-erythrose 4-phosphate; HCYS: homocysteine; ONN: ornithine; PHPYR: phenylpyruvate; PRPP: 5-phospho-α-D-ribose 1-diphosphate; PYR: pyruvate; SMM: S-methyl-L-methionine
